Organism: Pseudomonas aeruginosa PAO1
Location: Cytoplasmic
Specific function: ATP binding

Gene Ontology:
Function: ATP binding

Protein: ClpV1 (clpV1, PA0090)